Organism: Thermotoga petrophila (strain ATCC BAA-488 / DSM 13995 / JCM 10881 / RKU-1)

Sub-pathway: L-histidine from 5-phospho-alpha-D-ribose 1-diphosphate
Step 1 of 9: ATP phosphoribosyltransferase, gene hisG (Tpet_1708), UniProt A5INE0, EC 2.4.2.17
  1-(5-phospho-beta-D-ribosyl)-ATP + diphosphate = 5-phospho-alpha-D-ribose 1-diphosphate + ATP [RHEA:18473]
  Location: Cytoplasm
  Evidence for the pathway: by sequence model
Step 4 of 9: 1-(5-phosphoribosyl)-5-[(5-phosphoribosylamino)methylideneamino] imidazole-4-carboxamide isomerase, gene hisA (Tpet_1713), UniProt A5INE5, EC 5.3.1.16
  1-(5-phospho-beta-D-ribosyl)-5-[(5-phospho-beta-D-ribosylamino)methylideneamino]imidazole-4-carboxamide = 5-[(5-phospho-1-deoxy-D-ribulos-1-ylimino)methylamino]-1-(5-phospho-beta-D-ribosyl)imidazole-4-carboxamide [RHEA:15469]
  Location: Cytoplasm
  Evidence for the pathway: by sequence model
Step 5 of 9: Imidazole glycerol phosphate synthase subunit HisF, gene hisF (Tpet_1714), UniProt A5INE6, EC 4.3.2.10
  5-[(5-phospho-1-deoxy-D-ribulos-1-ylimino)methylamino]-1-(5-phospho-beta-D-ribosyl)imidazole-4-carboxamide + L-glutamine = D-erythro-1-(imidazol-4-yl)glycerol 3-phosphate + 5-amino-1-(5-phospho-beta-D-ribosyl)imidazole-4-carboxamide + L-glutamate + H(+) [RHEA:24793]
  Location: Cytoplasm
  Evidence for the pathway: by sequence model
Step 6 of 9: Imidazoleglycerol-phosphate dehydratase, gene hisB (Tpet_1711), UniProt A5INE3, EC 4.2.1.19
  D-erythro-1-(imidazol-4-yl)glycerol 3-phosphate = 3-(imidazol-4-yl)-2-oxopropyl phosphate + H2O [RHEA:11040]
  Location: Cytoplasm
  Evidence for the pathway: by sequence model
Step 7 of 9: Histidinol-phosphate aminotransferase, gene hisC (Tpet_1710), UniProt A5INE2, EC 2.6.1.9
  L-histidinol phosphate + 2-oxoglutarate = 3-(imidazol-4-yl)-2-oxopropyl phosphate + L-glutamate [RHEA:23744]
  Cofactors: pyridoxal 5'-phosphate
  Evidence for the pathway: by sequence model

Pathway: L-histidine biosynthesis (amino-acid biosynthesis) in Thermotoga petrophila (strain ATCC BAA-488 / DSM 13995 / JCM 10881 / RKU-1).
